4-Oxo-13-cis-retinoate (Homo sapiens): relations recorded in Recon X
The pairs below are inferred automatically from reactions and complexes. Any citations are for those, not for the pair itself.

4-Oxo-13-cis-retinoate is produced from isotretinoin [PMID 10823918, 12091498].